opn6a (ZFIN:ZDB-GENE-061201-30)
GO-CAM causal activity model. Organism: Danio rerio.

Annotated activities:
- opn6a acts causally upstream of or within phototransduction [PMID 26450929]